Caption: Inactive RhoA is localized in the cytosol complexed to RhoGDI1, which masks the geranylgeranylated group. Upon CCK stimulation, two pathways are activated: Gα13 pathway and PKCα pathway. RhoGDI1 is phosphorylated at Ser96 by PKCα, and thereby, releases inactive RhoA. Once inactive RhoA is dissociated, inactive RhoA is able to translocate to membranes and be activated by RhoGEF, in a mechanism which dependent on active Gα13. Finally, GAP inactivates RhoA, which is able to associate with cytosolic RhoGDI1.
Paper: Cholecystokinin-Mediated RhoGDI Phosphorylation via PKCα Promotes both RhoA and Rac1 Signaling. Maria Eugenia Sabbatini, et al. PLoS One. 2013;8(6):e66029. PMC3679036, F11
Pathway figure: Cholecystokinin-Mediated RhoGDI Phosphorylation via PKCA Promotes both RhoA and Rac1 Signaling
